3-hydroxy-17-(1H-benzimidazole-1-yl)androsta-5,16-diene
organism not stated, Comparative Toxicogenomics Database, MeSH C500627

3-hydroxy-17-(1H-benzimidazole-1-yl)androsta-5,16-diene results in decreased activity of protein:
- CYP17A1 (PMID 18985049)
